Reaction: 2-Hydroxy-2,3-dihydrogenistein <-> H2O + Genistein (SABIO-RK)
Pathways: Biosynthesis of secondary metabolites; Isoflavonoid biosynthesis; Metabolic pathways
KEGG Reaction: R06793